UDP-2-acetamido-2,6-beta-L-arabino-hexul-4-ose reductase
Rhea reaction RHEA:30835

Enzyme classification: EC 1.1.1.367, UDP-2-acetamido-2,6-beta-L-arabino-hexul-4-ose reductase
Equation: UDP-2-acetamido-2,6-dideoxy-beta-L-arabino-hex-4-ulose + NADPH + H(+) = UDP-2-acetamido-2,6-dideoxy-beta-L-talose + NADP(+)
Participants:
- UDP-2-acetamido-2,6-dideoxy-beta-L-arabino-hex-4-ulose [UDP-2-acetamido-2,6-dideoxy-β-L-arabino-hex-4-ulose(2−)]: CHEBI:60101; formula C17H23N3O16P2, charge -2; SMILES CC(=O)N[C@H]1[C@@H](OP(=O)([O-])OP(=O)([O-])OC[C@H]2O[C@@H](n3ccc(=O)[nH]c3=O)[C@H](O)[C@@H]2O)O[C@@H](C)C(=O)[C@@H]1O
- NADPH [NADPH(4−)]: CHEBI:57783; formula C21H26N7O17P3, charge -4; SMILES NC(=O)C1=CN([C@@H]2O[C@H](COP(=O)([O-])OP(=O)([O-])OC[C@H]3O[C@@H](n4cnc5c(N)ncnc54)[C@H](OP(=O)([O-])[O-])[C@@H]3O)[C@@H](O)[C@H]2O)C=CC1
- H(+) [hydron]: CHEBI:15378; formula H, charge 1; SMILES [H+]
- UDP-2-acetamido-2,6-dideoxy-beta-L-talose [UDP-2-acetamido-2,6-dideoxy-β-L-talose(2−)]: CHEBI:62372; formula C17H25N3O16P2, charge -2; SMILES CC(=O)N[C@H]1[C@@H](OP(=O)([O-])OP(=O)([O-])OC[C@H]2O[C@@H](n3ccc(=O)[nH]c3=O)[C@H](O)[C@@H]2O)O[C@@H](C)[C@@H](O)[C@H]1O
- NADP(+) [NADP(3−)]: CHEBI:58349; formula C21H25N7O17P3, charge -3; SMILES NC(=O)c1ccc[n+]([C@@H]2O[C@H](COP(=O)([O-])OP(=O)([O-])OC[C@H]3O[C@@H](n4cnc5c(N)ncnc54)[C@H](OP(=O)([O-])[O-])[C@@H]3O)[C@@H](O)[C@H]2O)c1
Reaction SMILES (left to right): CC(=O)N[C@H]1[C@@H](OP(=O)([O-])OP(=O)([O-])OC[C@H]2O[C@@H](N3C=CC(=O)NC3=O)[C@H](O)[C@@H]2O)O[C@@H](C)C(=O)[C@@H]1O.NC(=O)C1=CN([C@@H]2O[C@H](COP(=O)([O-])OP(=O)([O-])OC[C@H]3O[C@@H](N4C=NC5=C4N=CN=C5N)[C@H](OP(=O)([O-])[O-])[C@@H]3O)[C@@H](O)[C@H]2O)C=CC1.[H+]>>CC(=O)N[C@H]1[C@@H](OP(=O)([O-])OP(=O)([O-])OC[C@H]2O[C@@H](N3C=CC(=O)NC3=O)[C@H](O)[C@@H]2O)O[C@@H](C)[C@@H](O)[C@H]1O.NC(=O)C1=CC=C[N+]([C@@H]2O[C@H](COP(=O)([O-])OP(=O)([O-])OC[C@H]3O[C@@H](N4C=NC5=C4N=CN=C5N)[C@H](OP(=O)([O-])[O-])[C@@H]3O)[C@@H](O)[C@H]2O)=C1
Status: approved, chemically balanced.
Cross-references: KEGG R10665; MetaCyc RXN-14994

Enzymes curated in Swiss-Prot (1 proteins, 1 organisms):
- Pseudomonas aeruginosa: wbjC, UDP-2-acetamido-2,6-beta-L-arabino-hexul-4-ose reductase (Q9XC60; physiological direction left-to-right; experimental; PMID:12464616, PMID:15778500)

Literature: PMID:12464616, PMID:15778500
